MNXR189263: [low-density-lipoprotein receptor] kinase

Reaction: [low-density-lipoprotein receptor]-O-phospho-L-serine (MNXM1101918) + H(+) (MNXM1) + ADP (MNXM40333) = [low-density-lipoprotein receptor]-L-serine (MNXM168201) + ATP (MNXM3)
Mass and charge balanced.
EC numbers: 2.7.11.29 ([low-density-lipoprotein receptor] kinase)

The same reaction in each source database:
- MetaCyc 2.7.11.29-RXN: ATP + [low-density-lipoprotein receptor]-L-serine = ADP + [low-density-lipoprotein receptor]-O-phospho-L-serine + H+
